Transcription factor: NELFE (negative elongation factor complex member E)
Species: Homo sapiens
Database: OmniPath curated transcription factor targets

Targets, with the resources that list them (29):
- ABL1 (ABL proto-oncogene 1, non-receptor tyrosine kinase): ENCODE-proximal
- AIF1L (allograft inflammatory factor 1 like): ENCODE-proximal
- ANKRD30BL (ankyrin repeat domain 30B like): ENCODE-proximal
- BCR (BCR activator of RhoGEF and GTPase): ENCODE-proximal
- CCDC116 (coiled-coil domain containing 116): ENCODE-proximal
- CXCL16 (C-X-C motif chemokine ligand 16): ENCODE-distal
- FANK1 (fibronectin type III and ankyrin repeat domains 1): ENCODE-proximal
- FIBCD1 (fibrinogen C domain containing 1): ENCODE-proximal
- GLTPD2 (glycolipid transfer protein domain containing 2): ENCODE-distal
- H2AC12 (H2A clustered histone 12): ENCODE-proximal
- H2AC17 (H2A clustered histone 17): ENCODE-proximal
- H4C9 (H4 clustered histone 9): ENCODE-proximal
- HSPA1B (heat shock protein family A (Hsp70) member 1B): ENCODE-proximal
- LZTR1 (leucine zipper like post translational regulator 1): ENCODE-proximal
- MAPK1 (mitogen-activated protein kinase 1): ENCODE-proximal
- NUP214 (nucleoporin 214): ENCODE-proximal
- PI4KA (phosphatidylinositol 4-kinase alpha): ENCODE-proximal
- PPIL2 (peptidylprolyl isomerase like 2): ENCODE-proximal
- PRAME (PRAME nuclear receptor transcriptional regulator): ENCODE-proximal
- RAB36 (RAB36, member RAS oncogene family): ENCODE-proximal
- RSPH14 (radial spoke head 14 homolog): ENCODE-proximal
- SDF2L1 (stromal cell derived factor 2 like 1): ENCODE-proximal
- SNAP29 (synaptosome associated protein 29): ENCODE-proximal
- THAP7 (THAP domain containing 7): ENCODE-proximal
- TM4SF5 (transmembrane 4 L six family member 5): ENCODE-distal
- YDJC (YdjC chitooligosaccharide deacetylase homolog): ENCODE-proximal
- ZNF280A (zinc finger protein 280A): ENCODE-proximal
- ZNF595 (zinc finger protein 595): ENCODE-proximal
- ZNF718 (zinc finger protein 718): ENCODE-proximal
